# The PaaI Thioesterase (PTE) Family (TC 9.B.371)

Transporter Classification Database family. Class 9: Incompletely Characterized Transport Systems; subclass 9.B: Putative transport proteins. Superfamily: Hydrolase Superfamily.

The PaaI Thioesterase (PTE) Family These proteins are small (usually around 130 - 200 aas in length with 0 - 3 putative TMSs. They are annotated either as PaaI thioesterases or hydroxyphenylacetyl-CoA thioesterases or acyl-CoA thioesterases or hotdog-fold thioesterases. These proteins, listed as a subfamily with TC# 9.B.371.1, are distantly related to another subfamily with TC# 9.B.371.2.